Organism: Mus musculus
Source: CORUM 5.0

Subunits:
1. Atxn1
2. Rora
3. Yap1

Complex: Atxn1-Rora-Yap complex